Reaction: dTDP-4-dehydro-6-deoxy-alpha-D-glucose (MNXM1363974) = dTDP-2,6-dideoxy-D-glycero-hex-2-enos-4-ulose (MNXM162672) + H2O (WATER)
Mass and charge balanced.
Compounds:
- dTDP-4-dehydro-6-deoxy-alpha-D-glucose (MNXM1363974; chebi:57649), C16H22N2O15P2, charge -2, SMILES CC1=CN([C@H]2C[C@H](O)[C@@H](COP(=O)([O-])OP(=O)([O-])O[C@H]3O[C@H](C)C(=O)[C@H](O)[C@H]3O)O2)C(=O)NC1=O
- dTDP-2,6-dideoxy-D-glycero-hex-2-enos-4-ulose (MNXM162672; chebi:88119), C16H20N2O14P2, charge -2, SMILES CC1=CN([C@H]2C[C@H](O)[C@@H](COP(=O)([O-])OP(=O)([O-])O[C@@H]3C=C(O)C(=O)[C@@H](C)O3)O2)C(=O)NC1=O
- H2O (WATER; mnx:WATER), H2O, charge 0, SMILES [H]O[H]

The same reaction in each source database:
- KEGG: dTDP-4-oxo-6-deoxy-D-glucose <=> dTDP-2,6-dideoxy-D-glycero-hex-2-enos-4-ulose + H2O
- MetaCyc: dTDP-4-dehydro-6-deoxy-alpha-D-glucopyranose => dTDP-2,6-dideoxy-D-glycero-hex-2-enos-4-ulose + H2O + H+
- Rhea: dTDP-4-dehydro-6-deoxy-alpha-D-glucose = dTDP-2,6-dideoxy-D-glycero-hex-2-enos-4-ulose + H2O
- ModelSEED: dTDP-4-oxo-6-deoxy-D-glucose = H2O + dTDP 1-ester with (6R)-5,6-dihydro-4-hydroxy-6-methyl-5-oxo-2H-pyran

Names: dTDP-4-dehydro-6-deoxy-alpha-D-glucopyranose hydro-lyase (dTDP-2,6-dideoxy-D-glycero-hex-2-enos-4-ulose-forming); OleV; SpnO; R06428; TDP-4-dehydro-6-deoxy-D-glucose 2,3-dehydratase; dTDP-4-dehydro-6-deoxy-D-glucose 2,3-dehydratase; dTDP-4-dehydro-6-deoxy-alpha-D-glucopyranose 2,3-dehydratase
EC numbers: 4.2.1.-; 4.2.1.159 (dTDP-4-dehydro-6-deoxy-alpha-D-glucopyranose 2,3-dehydratase)
Source identifiers: KEGG R06428, MetaCyc RXN-12404, Rhea 47976, ModelSEED rxn04290
MetaNetX MNXR151480
